Relations of Homo sapiens TNFRSF18 in Comparative Toxicogenomics Database, through Pathway Commons

TNFRSF18 is affected by 4,4'-sulfonyldiphenol [PMID 31601247]; 5-fluorouracil [PMID 16557594]; Arsenic Trioxide [PMID 17530438]; Copper [PMID 20971185]; S-(1,2-dichlorovinyl)-L-cysteine [PMID 35811015]; aristolochic acid A [PMID 33212167]; benzo[a]pyrene [PMID 27901495]; bisphenol A [PMID 31601247, 33312107]; cisplatin [PMID 21278888]; cyclosporin A [PMID 27989131]; fulvestrant [PMID 31601247]; lipopolysaccharide [PMID 35811015]; naphthoquinone [PMID 23811387]; propanal [PMID 26079696]; silicon dioxide [PMID 25895662]; triclosan [PMID 30510588]; valproic acid [PMID 29154799].